Reaction: cis-hexadec-7-enoyl-coa + H2O = cis-hexadec-7-enoate + CoA
Not balanced or not checked.
Compounds:
- cis-hexadec-7-enoyl-coa (MNXM1101257; seedM:cpd16627)
- H2O (WATER; mnx:WATER), H2O, charge 0, SMILES [H]O[H]
- cis-hexadec-7-enoate (MNXM5089; seedM:cpd16618)
- CoA (MNXM727276; chebi:57287), C21H32N7O16P3S, charge -4, SMILES CC(C)(COP(=O)([O-])OP(=O)([O-])OC[C@H]1O[C@@H](N2C=NC3=C2N=CN=C3N)[C@H](O)[C@@H]1OP(=O)([O-])[O-])[C@@H](O)C(=O)NCCC(=O)NCCS

The same reaction in each source database:
- ModelSEED: H2O + cis-hexadec-7-enoyl-coa = CoA + cis-hexadec-7-enoate

Names: acyl-coa thiolase (c16:1(c7)); C16:1(C7)-COA-THIOLASE-RXN

Source identifiers: ModelSEED rxn12321
MetaNetX MNXR136898
